ESR1: pathway-derived functional interactions
Reactome functional interaction network. Organism: Homo sapiens.

- ESR1 acts on [activation, expression control] IGF1.
- ESR1 acts on [activation, same complex, same reaction, shared input] NCOA1.
- ESR1 acts on [activation, same complex, shared input] DDX54, GTF2A1, IGF1R, MPG, PHB2, POU4F1, SRC, TRIM59.
- ESR1 acts on [activation] GNA11, GNA13, GNA14, GNA15, GNAL, GNAQ, GNAS, GTF3A, HBEGF, NOS3, POLR2, SPHK1.
- ESR1 acts on [expression control, same complex, same reaction, shared input] FOS, H3-3A, JUN, JUND.
- ESR1 acts on [expression control, same complex, shared input] CALCOCO1, PELP1, SHC1.
- ESR1 acts on [expression control] ADGRG1, AKT2, AMOTL2, ANKRD1, APOA1, APOE, APPL1, ASB2, AVP, C3, CAP2, CCL28, CCN1, CCN5, CCND1, CDKN1A, CGA, CILP, CRABP1, CRHBP, CRYZ, CTDP1, CXCL12, CXXC5, CYP19A1, CYP1B1, DFFB, DLG4, E2F1, EDN1, EGFR, FANK1, FBLN1, FOXK1, GADD45A, GADD45B, GPR37L1, GSK3A, HDAC7, HES1, HES2, HMBOX1, HOXA10, HR, HSPB1, IFNAR1, IGFBP4, JPH2, JUNB, KEAP1, KLF15, KRT19, LDB1, LIF, LTF, MED13L, MEOX1, MIDEAS, MN1, MOB2, MYC, NANOS3, NEDD9, NOL3, NR2F6, NT5E, OLFML3, OSGIN1, OTUD7B, OXT, P2RY2, PMF1, PNRC1, POU1F1, PPM1J, PPRC1, PSG1, PTMA, PTPRJ, RAPGEF3, RARA, REXO4, RHOC, SCGB3A1, SECTM1, SERPINB5, SERPINB9, SIN3B, SKIL, SLC34A2, SLC39A8, SLC7A5, SLIT3, SMPD3, TAC3, TERT, TEX19, TFF1, TIMP4, TNK2, TRIM55, UBE2L3, VGLL4, WBP2, WWC1, ZBTB40, ZNF3, ZNF595, ZNF718.
- ESR1 acts on and is acted on by [activation, catalysis, expression control] AKT1.
- ESR1 acts on and is acted on by [activation, same complex, shared input] GNB1, GNG2, SMAD4.
- ESR1 acts on and is acted on by [expression control, same complex, shared input] STAT5A.
- ESR1 acts on and is acted on by [expression control] PPARG, TFAP2C.
- ESR1 acts on and is inhibited (-) by [activation, inhibition] NFIA, NFIB, NFIC, NR3C1, PPARGC1B.
- ESR1 inhibits (-) [inhibition, same complex, same reaction, shared input] CBFB.
- ESR1 inhibits (-) [inhibition, same complex, shared input] POU4F2, RUNX1.
- ESR1 inhibits (-) and is acted on by [activation, expression control, inhibition, same complex, same reaction, shared input] SP1.
- ESR1 is acted on by [activation, same complex, shared input] GNAI1, GNAI2, GNAI3, GNAT3, SMAD3.
- ESR1 is acted on by [activation] IL1RAP, IL1RL1, IL33, IRAK1, IRAK4, MAPK11, MAPK14, MYD88, TRAF6.
- ESR1 is acted on by [catalysis, same complex, shared input] HSP90AA1, HSP90AB1, PGR, PRMT1, PTGES3.
- ESR1 is acted on by [catalysis, same reaction] MAPK3.
- ESR1 is acted on by [catalysis, shared input] FKBP4.
- ESR1 is acted on by [catalysis] MAPK1, PIAS1, PIAS3, ZDHHC21, ZDHHC7.
- ESR1 is acted on by [expression control, same complex, shared input] BRCA1, USF1.
- ESR1 is acted on by [expression control] BRCA2, KCNH2, SP3, STAT5B.
- ESR1 is functionally linked, without direction, to [same complex, same reaction, shared input] ATF2, CITED1, CREBBP, EP300, FOSB, FOXA1, GATA3, H2AC6, H3C1, H3C15, H4C1, NCOA3, POU2F1, RAD21, SMC1A, SMC3, STAG1, STAG2.
- ESR1 is functionally linked, without direction, to [same complex, shared input] ANP32A, APBB1, ATAD2, BCAR1, CARM1, CAV1, CEBPB, DDX17, DDX5, ERBB4, ESR2, GRB2, GREB1, GTF2A2, GTF2F1, GTF2F2, HDAC1, HDAC4, HSF2, KAT2B, KAT5, KDM1A, KDM4B, LCOR, LMO4, MED1, MTA1, NCOA2, NCOA7, NCOR1, NCOR2, NEDD8, NR0B1, NR0B2, NR5A2, NRIP1, OTUB1, PCNA, PDIA2, PIK3CA, PIK3R1, POLR2A, POLR2B, POLR2C, POLR2D, POLR2E, POLR2F, POLR2G, POLR2H, POLR2I, POLR2J, POLR2K, POLR2L, PTK2, SAFB, SET, SOS1, SRA1, STK11, STRN, TBP, TLE3, UBA3, UBE2M, USF2, ZNF217.
- ESR1 is functionally linked, without direction, to [same complex] CCNT1, CDK9, GNAO1, GNAZ, JAK2, PPID.
- ESR1 is functionally linked, without direction, to [same reaction] CHUK, KANK1, MEF2C, PPARGC1A, RUNX2, S1PR3, TWIST1.
- ESR1 is functionally linked, without direction, to [shared input] CSK, SUMO1, UBE2I.
- ESR1 is inhibited by (-) [inhibition] ESRRA.